Organism: Pseudomonas aeruginosa PAO1
Source: PAMDB

## Proteins
Uncharacterized aminotransferase yfbQ (yfbQ, PA2828); D-lactate dehydrogenase_ (ldhA, PA0927); NAD-dependent glutamate dehydrogenase (gdhB, PA3068)

## Metabolites
H2O; ammonium; NAD+; (R)-lactate; NADH; H+; L-alanine; 2-oxoglutarate; L-glutamate; pyruvate

Pathway: alanine degradation II (to D-lactate) (ALACAT2-PWY)